iECNA114_1301: Transport, Inner Membrane (part 3 of 3)
Organism: Escherichia coli NA114
341 reactions and 236 genes.
The model file names no subsystems; reactions are grouped by the subsystem or pathway that their identifiers have in BiGG, VMH, KEGG or MetaCyc, so a group may be only a fragment of its pathway.

reaction | equation | compartment | EC | gene rule | PMID
Phosphatidylglycerophosphate transport via ABC system (n-C12:0, periplasm) | ATP [cytosol] + H2O [cytosol] + Phosphatidylglycerophosphate (didodecanoyl, n-C12:0) [cytosol] -> ADP [cytosol] + H+ [cytosol] + Phosphatidylglycerophosphate (didodecanoyl, n-C12:0) [periplasm] + Phosphate [cytosol] | several | - | msbA [ECNA114_1000] | -
L-Prolinylglycine (Pro-Gly) transport via ABC system (periplasm) | ATP [cytosol] + H2O [cytosol] + L-Prolinylglycine [periplasm] -> ADP [cytosol] + H+ [cytosol] + Phosphate [cytosol] + L-Prolinylglycine [cytosol] | several | - | dppA [ECNA114_3695] and dppB [ECNA114_3694] and dppC [ECNA114_3693] and dppD [ECNA114_3692] and dppE [ECNA114_3691] | -
Phosphatidylglycerophosphate transport via ABC system (n-C14:0, periplasm) | ATP [cytosol] + H2O [cytosol] + Phosphatidylglycerophosphate (ditetradecanoyl, n-C14:0) [cytosol] -> ADP [cytosol] + H+ [cytosol] + Phosphatidylglycerophosphate (ditetradecanoyl, n-C14:0) [periplasm] + Phosphate [cytosol] | several | - | msbA [ECNA114_1000] | -
L-proline transport via ABC system (periplasm) | ATP [cytosol] + H2O [cytosol] + L-Proline [periplasm] -> ADP [cytosol] + H+ [cytosol] + Phosphate [cytosol] + L-Proline [cytosol] | several | - | proV [ECNA114_2709] and proW [ECNA114_2710] and proX [ECNA114_2711] | -
L-proline reversible transport via proton symport (periplasm) | H+ [periplasm] + L-Proline [periplasm] <-> H+ [cytosol] + L-Proline [cytosol] | several | - | proP [ECNA114_4293] | -
Na+/Proline-L symporter (periplasm) | Sodium [periplasm] + L-Proline [periplasm] -> Sodium [cytosol] + L-Proline [cytosol] | several | - | putP [ECNA114_1088] | -
Pantothenate sodium symporter (periplasm) | Sodium [periplasm] + (R)-Pantothenate [periplasm] -> Sodium [cytosol] + (R)-Pantothenate [cytosol] | several | - | panF [ECNA114_3339] | -
Phosphatidylglycerophosphate transport via ABC system (n-C14:1, periplasm) | ATP [cytosol] + H2O [cytosol] + Phosphatidylglycerophosphate (ditetradec-7-enoyl, n-C14:1) [cytosol] -> ADP [cytosol] + H+ [cytosol] + Phosphatidylglycerophosphate (ditetradec-7-enoyl, n-C14:1) [periplasm] + Phosphate [cytosol] | several | - | msbA [ECNA114_1000] | -
Phosphatidylglycerophosphate transport via ABC system (n-C16:0, periplasm) | ATP [cytosol] + H2O [cytosol] + Phosphatidylglycerophosphate (dihexadecanoyl, n-C16:0) [cytosol] -> ADP [cytosol] + H+ [cytosol] + Phosphatidylglycerophosphate (dihexadecanoyl, n-C16:0) [periplasm] + Phosphate [cytosol] | several | - | msbA [ECNA114_1000] | -
Propanal transport via channel (periplasm) | Propanal [cytosol] <-> Propanal [periplasm] | several | - | - | -
Na+/Propionate symporter (periplasm) | Sodium [periplasm] + Propionate (n-C3:0) [periplasm] -> Sodium [cytosol] + Propionate (n-C3:0) [cytosol] | several | - | putP [ECNA114_1088] | -
Phosphatidylglycerophosphate transport via ABC system (n-C16:1, periplasm) | ATP [cytosol] + H2O [cytosol] + Phosphatidylglycerophosphate (dihexadec-9-enoyl, n-C16:1) [cytosol] -> ADP [cytosol] + H+ [cytosol] + Phosphatidylglycerophosphate (dihexadec-9-enoyl, n-C16:1) [periplasm] + Phosphate [cytosol] | several | - | msbA [ECNA114_1000] | -
Phosphatidylglycerophosphate transport via ABC system (n-C18:0, periplasm) | ATP [cytosol] + H2O [cytosol] + Phosphatidylglycerophosphate (dioctadecanoyl, n-C18:0) [cytosol] -> ADP [cytosol] + H+ [cytosol] + Phosphatidylglycerophosphate (dioctadecanoyl, n-C18:0) [periplasm] + Phosphate [cytosol] | several | - | msbA [ECNA114_1000] | -
Phosphatidylglycerophosphate transport via ABC system (n-C18:1, periplasm) | ATP [cytosol] + H2O [cytosol] + Phosphatidylglycerophosphate (dioctadec-11-enoyl, n-C18:1) [cytosol] -> ADP [cytosol] + H+ [cytosol] + Phosphatidylglycerophosphate (dioctadec-11-enoyl, n-C18:1) [periplasm] + Phosphate [cytosol] | several | - | msbA [ECNA114_1000] | -
Putrescine transport via ABC system (periplasm) | ATP [cytosol] + H2O [cytosol] + Putrescine [periplasm] -> ADP [cytosol] + H+ [cytosol] + Phosphate [cytosol] + Putrescine [cytosol] | several | 3.6.3.31 | (potF [ECNA114_0796] and potG [ECNA114_0797] and potH [ECNA114_0798] and potI [ECNA114_0799]) or (potA [ECNA114_1184] and potB [ECNA114_1183] and potC [ECNA114_1182] and potD [ECNA114_1181]) or (ydcS [ECNA114_1576] and ydcT [ECNA114_1577] and ydcU [ECNA114_1578] and ydcV [ECNA114_1579]) | -
Putrescine/ornithine antiporter (periplasm) | Ornithine [cytosol] + Putrescine [periplasm] <-> Ornithine [periplasm] + Putrescine [cytosol] | several | - | potE [ECNA114_0628] | -
Arginine/ornithine antiporter (periplasm) | L-Arginine [periplasm] + Ornithine [cytosol] <-> L-Arginine [cytosol] + Ornithine [periplasm] | several | - | arcD [ECNA114_1652] | -
Arginine/agmatine antiport (periplasm) | Agmatine [cytosol] + L-Arginine [periplasm] <-> Agmatine [periplasm] + L-Arginine [cytosol] | several | - | yjdE [ECNA114_4297] | -
L-arginine transport out via proton antiport (cytoplasm to periplasm) | L-Arginine [cytosol] + H+ [periplasm] -> L-Arginine [periplasm] + H+ [cytosol] | several | - | ECNA114_2963 | -
L-arginine transport via ABC system (periplasm) | L-Arginine [periplasm] + ATP [cytosol] + H2O [cytosol] -> ADP [cytosol] + L-Arginine [cytosol] + H+ [cytosol] + Phosphate [cytosol] | several | 3.6.3.21 | (ECNA114_2400 and hisM [ECNA114_2397] and hisP [ECNA114_2396] and hisQ [ECNA114_2398]) or (artI [ECNA114_0805] and artJ [ECNA114_0802] and artM [ECNA114_0803] and artP [ECNA114_0806] and artM1 [ECNA114_0804]) | -
Ornithine transport via ABC system (periplasm) | ATP [cytosol] + H2O [cytosol] + Ornithine [periplasm] -> ADP [cytosol] + H+ [cytosol] + Ornithine [cytosol] + Phosphate [cytosol] | several | 3.6.3.21 | ECNA114_2400 and hisM [ECNA114_2397] and hisP [ECNA114_2396] and hisQ [ECNA114_2398] | -
Putrescine transport in via proton symport | H+ [periplasm] + Putrescine [periplasm] -> H+ [cytosol] + Putrescine [cytosol] | several | - | potE [ECNA114_0628] | -
L-rhamnose transport via proton symport (periplasm) | H+ [periplasm] + L-Rhamnose [periplasm] -> H+ [cytosol] + L-Rhamnose [cytosol] | several | - | rhaT [ECNA114_4006] | -
Pyridoxamine import | Pyridoxamine [periplasm] -> Pyridoxamine [cytosol] | several | - | - | -
Pyridoxine import | Pyridoxine [periplasm] -> Pyridoxine [cytosol] | several | - | - | -
Pyridoxal import | Pyridoxal [periplasm] -> Pyridoxal [cytosol] | several | - | - | -
Quinate transport (periplasm) | Quinate [periplasm] <-> Quinate [cytosol] | several | - | - | -
D-sorbitol transport via PEP:Pyr PTS (periplasm) | Phosphoenolpyruvate [cytosol] + D-Sorbitol [periplasm] -> Pyruvate [cytosol] + D-Sorbitol 6-phosphate [cytosol] | several | - | ptsH [ECNA114_2492] and ptsI [ECNA114_2493] and srlA [ECNA114_2734] and srlB [ECNA114_2736] and srlE [ECNA114_2735] | -
D-ribose transport via ABC system (periplasm) | ATP [cytosol] + H2O [cytosol] + D-Ribose [periplasm] -> ADP [cytosol] + H+ [cytosol] + Phosphate [cytosol] + D-Ribose [cytosol] | several | 3.6.3.17 | (yjfF [ECNA114_4452] and ytfQ [ECNA114_4449] and ytfR [ECNA114_4450] and ytfT [ECNA114_4451]) or (rbsA2 [ECNA114_3898] and rbsB1 [ECNA114_3900] and rbsC2 [ECNA114_3899] and rbsD [ECNA114_3897]) or (alsA [ECNA114_4270] and yjcX [ECNA114_4271] and yjcV [ECNA114_4269]) | -
L-serine reversible transport via proton symport (periplasm) | H+ [periplasm] + L-Serine [periplasm] <-> H+ [cytosol] + L-Serine [cytosol] | several | - | sdaC [ECNA114_2835] or tdcC [ECNA114_4343] | -
L-serine via sodium symport (periplasm) | Sodium [periplasm] + L-Serine [periplasm] -> Sodium [cytosol] + L-Serine [cytosol] | several | - | ygjU [ECNA114_3182] | -
Shikimate transport in via proton symport (periplasm) | H+ [periplasm] + Shikimate [periplasm] -> H+ [cytosol] + Shikimate [cytosol] | several | - | shiA1 [ECNA114_2055] | -
Sucrose transport via PEP:Pyr  (periplasm) | Phosphoenolpyruvate [cytosol] + Sucrose [periplasm] -> Pyruvate [cytosol] + Sucrose 6-phosphate [cytosol] | several | - | crr [ECNA114_2494] and ECNA114_2504 and ptsH [ECNA114_2492] and ptsI [ECNA114_2493] | -
Sulfoacetate transport via ABC system (periplasm) | ATP [cytosol] + H2O [cytosol] + Sulfoacetate [periplasm] -> ADP [cytosol] + H+ [cytosol] + Phosphate [cytosol] + Sulfoacetate [cytosol] | several | - | ECNA114_1022 and ssuB [ECNA114_1019] and ssuC [ECNA114_1020] | -
D-tartrate transport via proton symport (3 H) (periplasm) | 3 H+ [periplasm] + D-tartrate [periplasm] -> 3 H+ [cytosol] + D-tartrate [cytosol] | several | - | dcuB [ECNA114_4304] | -
Taurine transport via ABC system (periplasm) | ATP [cytosol] + H2O [cytosol] + Taurine [periplasm] -> ADP [cytosol] + H+ [cytosol] + Phosphate [cytosol] + Taurine [cytosol] | several | 3.6.3.36 | tauA [ECNA114_0342] and tauB [ECNA114_0343] and tauC [ECNA114_0344] | -
Thymidine transport in via proton symport (periplasm) | H+ [periplasm] + Thymidine [periplasm] -> H+ [cytosol] + Thymidine [cytosol] | several | - | nupC [ECNA114_2474] or nupG [ECNA114_3016] | -
Thymidine transport in via proton symport (periplasm) | H+ [periplasm] + Thymidine [periplasm] <-> H+ [cytosol] + Thymidine [cytosol] | several | - | xapB [ECNA114_2482] | -
Protoheme transport via ABC system (periplasm) | ATP [cytosol] + H2O [cytosol] + Protoheme [cytosol] -> ADP [cytosol] + H+ [cytosol] + Protoheme [periplasm] + Phosphate [cytosol] | several | 3.6.3.41 | ccmA [ECNA114_2293] and ccmB [ECNA114_2292] and ccmC [ECNA114_2291] and ccmD [ECNA114_2290] and ccmE [ECNA114_2289] | -
Thiamine transport via ABC system (periplasm) | ATP [cytosol] + H2O [cytosol] + Thiamin [periplasm] -> ADP [cytosol] + H+ [cytosol] + Phosphate [cytosol] + Thiamin [cytosol] | several | - | tbpA [ECNA114_0062] and thiP [ECNA114_0061] and thiQ [ECNA114_0060] | -
Thiol:disulfide reductase (DsbC) | Protein disulfide isomerase II (oxidized) [periplasm] + Fused thiol:disulfide interchange protein (reduced) [cytosol] -> Protein disulfide isomerase II (reduced) [periplasm] + Fused thiol:disulfide interchange protein (oxidized) [cytosol] | several | - | dsbC [ECNA114_2935] and dipZ [ECNA114_4354] | -
Thiol:disulfide reductase (DsbG) | Fused thiol:disulfide interchange protein (reduced) [cytosol] + Periplasmic disulfide isomerase/thiol-disulphide oxidase (oxidized) [periplasm] -> Fused thiol:disulfide interchange protein (oxidized) [cytosol] + Periplasmic disulfide isomerase/thiol-disulphide oxidase (reduced) [periplasm] | several | - | dipZ [ECNA114_4354] and dsbG [ECNA114_0547] | -
L-tryptophan reversible transport via proton symport (periplasm) | H+ [periplasm] + L-Tryptophan [periplasm] <-> H+ [cytosol] + L-Tryptophan [cytosol] | several | - | mtr [ECNA114_3241] or tnaB [ECNA114_3858] or yddG [ECNA114_3646] or aroP [ECNA114_0103] | -
Thymine transport out via proton antiport (periplasm) | H+ [periplasm] + Thymine [cytosol] -> H+ [cytosol] + Thymine [periplasm] | several | - | - | -
L-phenylalanine reversible transport via proton symport (periplasm) | H+ [periplasm] + L-Phenylalanine [periplasm] <-> H+ [cytosol] + L-Phenylalanine [cytosol] | several | - | yddG [ECNA114_3646] or aroP [ECNA114_0103] or pheP [ECNA114_0507] | -
L-tyrosine reversible transport via proton symport (periplasm) | H+ [periplasm] + L-Tyrosine [periplasm] <-> H+ [cytosol] + L-Tyrosine [cytosol] | several | - | yddG [ECNA114_3646] or tyrP [ECNA114_1970] or aroP [ECNA114_0103] or pheP [ECNA114_0507] | -
Trehalose transport via PEP:Pyr PTS (periplasm) | Phosphoenolpyruvate [cytosol] + Trehalose [periplasm] -> Pyruvate [cytosol] + Alpha,alpha'-Trehalose 6-phosphate [cytosol] | several | 2.7.1.69 | crr [ECNA114_2494] and ptsH [ECNA114_2492] and ptsI [ECNA114_2493] and treB [ECNA114_4463] | -
L-xylulose transport in via proton symport (periplasm) | H+ [periplasm] + L-Xylulose [periplasm] -> H+ [cytosol] + L-Xylulose [cytosol] | several | - | yiaM [ECNA114_3730] and yiaN [ECNA114_3731] and yiaO [ECNA114_3732] | -
D-xylose transport via ABC system (periplasm) | ATP [cytosol] + H2O [cytosol] + D-Xylose [periplasm] -> ADP [cytosol] + H+ [cytosol] + Phosphate [cytosol] + D-Xylose [cytosol] | several | - | xylF [ECNA114_3718] and xylG [ECNA114_3719] and xylH [ECNA114_3720] | -
Uracil transport in via proton symport (periplasm) | H+ [periplasm] + Uracil [periplasm] -> H+ [cytosol] + Uracil [cytosol] | several | - | uraA [ECNA114_2570] | -
Uracil transport in via proton symport (periplasm) | H+ [periplasm] + Uracil [periplasm] <-> H+ [cytosol] + Uracil [cytosol] | several | - | ycdG [ECNA114_1077] | -
Urea transport via facilitate diffusion (periplasm) | Urea [periplasm] <-> Urea [cytosol] | several | - | glpF [ECNA114_4066] | -
Uridine transport in via proton symport (periplasm) | H+ [periplasm] + Uridine [periplasm] -> H+ [cytosol] + Uridine [cytosol] | several | - | nupC [ECNA114_2474] or nupG [ECNA114_3016] | -
Uridine transport in via proton symport (periplasm) | H+ [periplasm] + Uridine [periplasm] <-> H+ [cytosol] + Uridine [cytosol] | several | - | xapB [ECNA114_2482] | -
Tartrate facilitated transport periplasm | L-tartrate [periplasm] <-> L-tartrate [cytosol] | several | - | - | -
Tartrate/succinate antiporter (periplasm) | Succinate [cytosol] + L-tartrate [periplasm] <-> Succinate [periplasm] + L-tartrate [cytosol] | several | - | ygjE [ECNA114_3155] | -
Succinate transport via proton symport (2 H) (periplasm) | 2 H+ [periplasm] + Succinate [periplasm] -> 2 H+ [cytosol] + Succinate [cytosol] | several | - | dctA [ECNA114_3676] | -
Citrate transport via succinate antiport (periplasm) | Citrate [periplasm] + Succinate [cytosol] -> Citrate [cytosol] + Succinate [periplasm] | several | - | ybdS [ECNA114_0554] | -
Citrate transport out via proton antiport (periplasm) | Citrate [cytosol] + H+ [periplasm] -> Citrate [periplasm] + H+ [cytosol] | several | - | - | -
Succintate transport via proton symport (3 H) (periplasm) | 3 H+ [periplasm] + Succinate [periplasm] -> 3 H+ [cytosol] + Succinate [cytosol] | several | - | dcuB [ECNA114_4304] or dcuA [ECNA114_4356] | -
Succinate:aspartate antiporter (periplasm) | L-Aspartate [periplasm] + Succinate [cytosol] -> L-Aspartate [cytosol] + Succinate [periplasm] | several | - | dcuA [ECNA114_4356] or dcuB [ECNA114_4304] or dcuC [ECNA114_0563] | - Closed in the default model.
Succinate transport out via proton antiport (periplasm) | H+ [periplasm] + Succinate [cytosol] -> H+ [cytosol] + Succinate [periplasm] | several | - | - | -
Succinate:fumarate antiporter (periplasm) | Fumarate [periplasm] + Succinate [cytosol] -> Fumarate [cytosol] + Succinate [periplasm] | several | - | dcuB [ECNA114_4304] or dcuC [ECNA114_0563] or dcuA [ECNA114_4356] | - Closed in the default model.
Succinate:malate antiporter (periplasm) | L-Malate [periplasm] + Succinate [cytosol] -> L-Malate [cytosol] + Succinate [periplasm] | several | - | dcuA [ECNA114_4356] or dcuB [ECNA114_4304] or dcuC [ECNA114_0563] | - Closed in the default model.
L-malate transport out via proton antiport (periplasm) | H+ [periplasm] + L-Malate [cytosol] -> H+ [cytosol] + L-Malate [periplasm] | several | - | - | -
Malate transport via proton symport (2 H) (periplasm) | 2 H+ [periplasm] + L-Malate [periplasm] -> 2 H+ [cytosol] + L-Malate [cytosol] | several | - | dctA [ECNA114_3676] | -
Malate transport via proton symport (3 H) (periplasm) | 3 H+ [periplasm] + L-Malate [periplasm] -> 3 H+ [cytosol] + L-Malate [cytosol] | several | - | dcuB [ECNA114_4304] or dcuA [ECNA114_4356] | -
Succinate:D-tartrate antiporter (periplasm) | Succinate [cytosol] + D-tartrate [periplasm] -> Succinate [periplasm] + D-tartrate [cytosol] | several | - | dcuB [ECNA114_4304] | - Closed in the default model.
L-valine transport via ABC system (periplasm) | ATP [cytosol] + H2O [cytosol] + L-Valine [periplasm] -> ADP [cytosol] + H+ [cytosol] + Phosphate [cytosol] + L-Valine [cytosol] | several | - | livF [ECNA114_3560] and livG [ECNA114_3561] and livH [ECNA114_3563] and livJ [ECNA114_3569] and livM [ECNA114_3562] | -
L-valine reversible transport via proton symport (periplasm) | H+ [periplasm] + L-Valine [periplasm] <-> H+ [cytosol] + L-Valine [cytosol] | several | - | brnQ [ECNA114_0378] or (ygaH [ECNA114_2715] and ygaZ [ECNA114_2714]) | -
4-hydroxy-L-threonine transport | 4-Hydroxy-L-threonine [periplasm] + H+ [periplasm] <-> 4-Hydroxy-L-threonine [cytosol] + H+ [cytosol] | several | - | tdcC [ECNA114_4343] | -
Xanthine transport in via proton symport (periplasm) | H+ [periplasm] + Xanthine [periplasm] -> H+ [cytosol] + Xanthine [cytosol] | several | - | yicE [ECNA114_3798] or ygfO [ECNA114_2923] | -
Xanthine reversible transport (periplasm) | Xanthine [periplasm] <-> Xanthine [cytosol] | several | - | - | -
Xanthosine transport via proton symport (periplasm) | H+ [periplasm] + Xanthosine [periplasm] <-> H+ [cytosol] + Xanthosine [cytosol] | several | - | xapB [ECNA114_2482] | -
Aminoimidazole riboside facilitated transport periplasm | Aminoimidazole-riboside [periplasm] <-> Aminoimidazole-riboside [cytosol] | several | - | - | -
L cystine uptake via ABC system periplasm | ATP [cytosol] + L Cystine [periplasm] + H2O [cytosol] -> ADP [cytosol] + L Cystine [cytosol] + H+ [cytosol] + Phosphate [cytosol] | several | 3.6.3.21 | - | -
N-Acetyl-D-galactosamine transport via PEP:Pyr PTS  (periplasm) | N-Acetyl-D-galactosamine [periplasm] + Phosphoenolpyruvate [cytosol] -> N Acetyl D galactosamine 6 phosphate [cytosol] + Pyruvate [cytosol] | several | - | agaV [ECNA114_3215] and agaW [ECNA114_3216] and agaE [ECNA114_3217] and agaF [ECNA114_3218] and agaA [ECNA114_3219] | -
4 hydroxyphenylacetate transport in via proton symport periplasm | 4-Hydroxyphenylacetate [periplasm] + H+ [periplasm] -> 4-Hydroxyphenylacetate [cytosol] + H+ [cytosol] | several | - | yfaV [ECNA114_2339] | -
Cyanate transport via proton symport (periplasm) | Cyanate [periplasm] + H+ [periplasm] -> Cyanate [cytosol] + H+ [cytosol] | several | - | - | -
5-Dehydro-D-gluconate transport via proton symport, reversible (periplasm) | 5-Dehydro-D-gluconate [periplasm] + H+ [periplasm] <-> 5-Dehydro-D-gluconate [cytosol] + H+ [cytosol] | several | - | - | -
L-idonate transport via proton symport, reversible (periplasm) | H+ [periplasm] + L-Idonate [periplasm] <-> H+ [cytosol] + L-Idonate [cytosol] | several | 3.6.3 | - | -
Psicoselysine transport via proton symport (periplasm) | H+ [periplasm] + Psicoselysine [periplasm] -> H+ [cytosol] + Psicoselysine [cytosol] | several | - | - | -
S-methylmethionine permease (periplasm) | H+ [periplasm] + S-Methyl-L-methionine [periplasm] -> H+ [cytosol] + S-Methyl-L-methionine [cytosol] | several | - | - | -
D-xylose transport in via proton symport (periplasm) | H+ [periplasm] + D-Xylose [periplasm] -> H+ [cytosol] + D-Xylose [cytosol] | several | - | ECNA114_0007 | -
1-deoxy-d-xyluose transport | 1-deoxy-D-xylulose [periplasm] + H+ [periplasm] -> 1-deoxy-D-xylulose [cytosol] + H+ [cytosol] | several | - | - | -
Deoxy D ribose transport via proton symport periplasm | Deoxyribose [periplasm] + H+ [periplasm] <-> Deoxyribose [cytosol] + H+ [cytosol] | several | - | ECNA114_4516 | -
Oxaloacetate transport via proton symport 2 H  periplasm | 2 H+ [periplasm] + Oxaloacetate [periplasm] -> 2 H+ [cytosol] + Oxaloacetate [cytosol] | several | - | dctA [ECNA114_3676] | -
L-arabinose transport via ABC system (periplasm) | L-Arabinose [periplasm] + ATP [cytosol] + H2O [cytosol] -> ADP [cytosol] + L-Arabinose [cytosol] + H+ [cytosol] + Phosphate [cytosol] | several | 3.6.3.17 | araF [ECNA114_1961] and araG [ECNA114_1960] and araH [ECNA114_1959] | -
L-arabinose transport via proton symport (periplasm) | L-Arabinose [periplasm] + H+ [periplasm] <-> L-Arabinose [cytosol] + H+ [cytosol] | several | - | araE [ECNA114_2901] | -
L-arabinose transport via proton antiport (periplasm) | L-Arabinose [cytosol] + H+ [periplasm] -> L-Arabinose [periplasm] + H+ [cytosol] | several | - | sotB [ECNA114_1611] | -
D-carnitine transport via ABC system (periplasm) | ATP [cytosol] + D-Carnitine [periplasm] + H2O [cytosol] -> ADP [cytosol] + D-Carnitine [cytosol] + H+ [cytosol] + Phosphate [cytosol] | several | - | proV [ECNA114_2709] and proW [ECNA114_2710] and proX [ECNA114_2711] | -
D-carnitine outward transport (H+ antiport) | D-Carnitine [periplasm] + H+ [periplasm] <-> D-Carnitine [cytosol] + H+ [cytosol] | several | - | proP [ECNA114_4293] | -
L-carnitine/D-carnitine antiporter (periplasm) | D-Carnitine [cytosol] + L-Carnitine [periplasm] -> D-Carnitine [periplasm] + L-Carnitine [cytosol] | several | - | caiT [ECNA114_0027] | -
L-cysteine export via ABC system (cytoplasm to periplasm) | ATP [cytosol] + L-Cysteine [cytosol] + H2O [cytosol] -> ADP [cytosol] + L-Cysteine [periplasm] + H+ [cytosol] + Phosphate [cytosol] | several | 3.6.3.21 | cydC [ECNA114_0836] and cydD [ECNA114_0837] | -
L-cysteine uptake via ABC system (periplasm) | ATP [cytosol] + L-Cysteine [periplasm] + H2O [cytosol] -> ADP [cytosol] + L-Cysteine [cytosol] + H+ [cytosol] + Phosphate [cytosol] | several | 3.6.3.21 | - | -
L-cysteine export via facilitated transport | L-Cysteine [cytosol] -> L-Cysteine [periplasm] | several | - | yfiK [ECNA114_2651] or ECNA114_1616 | -
Lysine/Cadaverine antiporter (periplasm) | 1,5-Diaminopentane [cytosol] + H+ [periplasm] + L-Lysine [periplasm] -> 1,5-Diaminopentane [periplasm] + H+ [cytosol] + L-Lysine [cytosol] | several | - | cadB [ECNA114_4318] | -
L-lysine transport out via proton antiport (cytoplasm to periplasm) | H+ [periplasm] + L-Lysine [cytosol] -> H+ [cytosol] + L-Lysine [periplasm] | several | - | ECNA114_2963 | -
L-lysine transport via ABC system (periplasm) | ATP [cytosol] + H2O [cytosol] + L-Lysine [periplasm] -> ADP [cytosol] + H+ [cytosol] + L-Lysine [cytosol] + Phosphate [cytosol] | several | 3.6.3.21 | ECNA114_2400 and hisM [ECNA114_2397] and hisP [ECNA114_2396] and hisQ [ECNA114_2398] | -
L-lysine transport in via proton symport (periplasm) | H+ [periplasm] + L-Lysine [periplasm] -> H+ [cytosol] + L-Lysine [cytosol] | several | - | lysP [ECNA114_2247] | -
Formate transport via proton symport (uptake only, periplasm) | Formate [periplasm] + H+ [periplasm] -> Formate [cytosol] + H+ [cytosol] | several | - | focA [ECNA114_0936] | -
Formate transport via diffusion (cytoplasm to periplasm) | Formate [cytosol] -> Formate [periplasm] | several | - | focA [ECNA114_0936] | -
Glutathione export via ABC system (cytoplasm to periplasm) | ATP [cytosol] + Reduced glutathione [cytosol] + H2O [cytosol] -> ADP [cytosol] + Reduced glutathione [periplasm] + H+ [cytosol] + Phosphate [cytosol] | several | - | cydC [ECNA114_0836] and cydD [ECNA114_0837] | -
Reduced glutathione via ABC system (periplasm) | ATP [cytosol] + Reduced glutathione [periplasm] + H2O [cytosol] -> ADP [cytosol] + Reduced glutathione [cytosol] + H+ [cytosol] + Phosphate [cytosol] | several | - | yliA [ECNA114_0771] and yliB [ECNA114_0772] and yliC1 [ECNA114_0773] and yliC2 [ECNA114_0774] | -
Indole transport via proton symport, reversible (periplasm) | H+ [periplasm] + Indole [periplasm] <-> H+ [cytosol] + Indole [cytosol] | several | - | mtr [ECNA114_3241] | -
Indole transport via proton symport, irreversible (periplasm) | H+ [cytosol] + Indole [cytosol] -> H+ [periplasm] + Indole [periplasm] | several | - | acrA [ECNA114_0442] | -
Lactose transport via proton aniport (periplasm) | H+ [periplasm] + Lactose [cytosol] -> H+ [cytosol] + Lactose [periplasm] | several | - | yeiO [ECNA114_2262] or sotB [ECNA114_1611] | -
Lactose transport via proton symport (periplasm) | H+ [periplasm] + Lactose [periplasm] <-> H+ [cytosol] + Lactose [cytosol] | several | - | lacY [ECNA114_0326] | -
Spermidine transport via ABC system (periplasm) | ATP [cytosol] + H2O [cytosol] + Spermidine [periplasm] -> ADP [cytosol] + H+ [cytosol] + Phosphate [cytosol] + Spermidine [cytosol] | several | 3.6.3.31 | (potA [ECNA114_1184] and potB [ECNA114_1183] and potC [ECNA114_1182] and potD [ECNA114_1181]) or (ydcS [ECNA114_1576] and ydcT [ECNA114_1577] and ydcU [ECNA114_1578] and ydcV [ECNA114_1579]) | -
Spermidine transport out via proton antiport (periplasm) | H+ [periplasm] + Spermidine [cytosol] -> H+ [cytosol] + Spermidine [periplasm] | several | - | mdtI [ECNA114_1646] and mdtJ [ECNA114_1647] | -
L-threonine transport via ABC system (periplasm) | ATP [cytosol] + H2O [cytosol] + L-Threonine [periplasm] -> ADP [cytosol] + H+ [cytosol] + Phosphate [cytosol] + L-Threonine [cytosol] | several | - | livF [ECNA114_3560] and livG [ECNA114_3561] and livH [ECNA114_3563] and livJ [ECNA114_3569] and livM [ECNA114_3562] | -
L-threonine efflux transport via proton antiport (periplasm) | H+ [periplasm] + L-Threonine [cytosol] -> H+ [cytosol] + L-Threonine [periplasm] | several | - | ybiF [ECNA114_0756] or rhtC [ECNA114_4114] | -
L-threonine reversible transport via proton symport (periplasm) | H+ [periplasm] + L-Threonine [periplasm] <-> H+ [cytosol] + L-Threonine [cytosol] | several | - | tdcC [ECNA114_4343] | -
L-threonine  via sodium symport (periplasm) | Sodium [periplasm] + L-Threonine [periplasm] -> Sodium [cytosol] + L-Threonine [cytosol] | several | - | ygjU [ECNA114_3182] | -
D-arabinose transport via proton antiport (periplasm) | D Arabinose [cytosol] + H+ [periplasm] -> D Arabinose [periplasm] + H+ [cytosol] | several | - | sotB [ECNA114_1611] | -
D-arabinose transport via proton symport (periplasm) | D Arabinose [periplasm] + H+ [periplasm] <-> D Arabinose [cytosol] + H+ [cytosol] | several | - | araE [ECNA114_2901] | -
D-arabinose transport via ABC system (periplasm) | D Arabinose [periplasm] + ATP [cytosol] + H2O [cytosol] -> ADP [cytosol] + D Arabinose [cytosol] + H+ [cytosol] + Phosphate [cytosol] | several | - | araF [ECNA114_1961] and araG [ECNA114_1960] and araH [ECNA114_1959] | -